Pathway figure: Protective mechanism of quercetin and its derivatives in viral-induced respiratory illnesses
Paper: Protective mechanism of quercetin and its derivatives in viral-induced respiratory illnesses. Wahyu Choirur Rizky, et al. 2022;16(1):58. PMC9673223, F1
Automatic matches of the figure's words to Homo sapiens gene names (unchecked): ADRB1, SEMA6A, ERVK-9, ERVK-11, ERVK-19, ERVW-4

Caption: Inhibition of rhinovirus replication at various stages by quercetin. Quercetin blocks viral endocytosis via inhibition of PI3k/Akt pathway, viral genome transcription by inhibiting RNA polymerase 3D POL, and viral protein translation by facilitating eIF4G cleavage. Likewise, quercetin enhances viral clearance via mitochondrial antiviral response []
